Organism: Pseudomonas aeruginosa PAO1
Location: Cytoplasmic Membrane
General function: oxidation-reduction process
Specific function: oxidoreductase activity, acting on NAD(P)H, NADH dehydrogenase (ubiquinone) activity

Reactions
a ubiquinone[membrane] + 2 H+[in] + 2 e-[membrane] => an ubiquinol[membrane]
NAD+[in] + H+[in] + 2 e-[membrane] => NADH[in]
PLASTOQUINONE + Water + Light => Plastoquinols + Oxygen

Gene Ontology
Function: oxidoreductase activity, acting on NAD(P)H; NADH dehydrogenase (ubiquinone) activity
Process: oxidation-reduction process

Protein: probable NADH-ubiquinone/plastoquinone oxidoreductase (PA1883)